Insertion of molybdate into adenylated molybdopterin: reactions of human microbiome metabolites

Source: MiMeDB, the Microbial Metabolites Database

Reactions (main precursor => main product)
Molybdate => molybdenum cofactor; enzyme: Molybdopterin molybdenumtransferase; found in 1 microbe, among them Escherichia coli; source PathBank
Molybdate => molybdenum cofactor; enzyme: Molybdopterin molybdenumtransferase; found in 19 microbes, among them Bacillus subtilis, Escherichia coli, Haemophilus influenzae, Staphylococcus aureus, Mycobacterium tuberculosis, Nostoc sp. PCC 7120, Synechocystis sp. PCC 6803, Salmonella enterica, Synechococcus elongatus, Staphylococcus epidermidis; source RHEA